# arginine/serine-rich coiled-coil protein 1
KEGG ortholog K24594
Symbol: RSRC1

[Diseases]
- Autosomal recessive intellectual developmental disorder (H00768)

[Functional classification]
- KEGG Orthology (KO) > Brite Hierarchies > Protein families: genetic information processing > Spliceosome
- Spliceosome > Complex C > Other components > Step II factors

[Genes in model organisms]
- Homo sapiens (human): RSRC1
- Mus musculus (house mouse): Rsrc1
- Drosophila melanogaster (fruit fly): CG11808
- Caenorhabditis elegans (nematode): Y94H6A.3
- Rattus norvegicus (rat): Rsrc1
- Danio rerio (zebrafish): rsrc1

[References]
- Cazalla D et al. A novel SR-related protein is required for the second step of Pre-mRNA splicing. Mol Cell Biol 25:2969-80 (2005) PMID:15798186
